Thermodynamics of the reactions of choline O-acetyltransferase (EC 2.3.1.6), NIST TECRDB

acetyl-CoA(aq) + choline(aq) = CoA(aq) + O-acetylcholine(aq)
  Schuberth J.; Biochim. Biophys. Acta; 122 470 (1966). Method: spectrophotometry. Buffer: potassium phosphate (0.01 mol dm-3).
  - K' 145, T 310.15 K, pH 7, rating C
  - K' 5100, T 310.15 K, pH 7, rating C
acetyl-CoA(aq) + choline(aq) = CoA(aq) + O-acetylcholine(aq)
  Potter L.T.; Glover V.A.S.; Saelens J.K.; J. Biol. Chem.; 243 3864 (1968). Method: spectrophotometry and electrophoresis. Buffer: phosphate (0.010 mol dm-3).
  - K' 522, T 311.15 K, pH 7, rating C
acetyl-CoA(aq) + choline(aq) = CoA(aq) + O-acetylcholine(aq)
  Glover V.A.S.; Potter L.T.; J. Neurochem.; 18 571 (1971). Method: spectrophotometry. Buffer: phosphate (0.010 mol dm-3).
  - K' 41, T 310.15 K, pH 7.2, rating B
acetyl-CoA(aq) + choline(aq) = CoA(aq) + O-acetylcholine(aq)
  Pieklik J.R.; Guynn R.W.; J. Biol. Chem.; 250 4445 (1975). Method: spectrophotometry. Buffer: phosphate (0.050 mol dm-3).
  - K' 12.3, T 311.15 K, pH 7.03, I 0.25 M, rating A
  - K' 11.7, T 298.15 K, pH 7.03, I 0.25 M, rating A